GRIN2A mutation
KEGG variant 2903v1, Homo sapiens
Type: Loss of function
Gene: GRIN2A  glutamate receptor ionotropic, NMDA 2A isoform 1 precursor

## Variations
- mutations; OmimVar: 138253

## Networks
- Calcium signaling (nt06528)
- Neuroactive ligand signaling (nt06544)

## Diseases
- Landau-Kleffner syndrome (H01514)

## References
- Lesca G et al. GRIN2A mutations in acquired epileptic aphasia and related childhood focal epilepsies and encephalopathies with speech and language dysfunction. Nat Genet 45:1061-6 (2013) doi:10.1038/ng.2726
- Xu XX and Luo JH. Mutations of N-Methyl-D-Aspartate Receptor Subunits in Epilepsy. Neurosci Bull 34:549-565 (2018) doi:10.1007/s12264-017-0191-5
